Plasmenylethanolamine (cpd12606) in ModelSEED biochemistry

formula C8H14NO7PR2, charge 0, mass 268.0; SMILES */C=C\OCC(COP(=O)([O-])OCC[NH3+])OC(*)=O

Synonyms: 1-Alkenyl-2-acylglycerophosphoethanolamine; 2-Acyl-1-(1-alkenyl)-sn-glycero-3-phosphoethanolamine; Ethanolamineplasmalogen; O-1-Alk-1-enyl-2-acyl-sn-glycero-3-phosphoethanolamine; Phosphatidalethanolamine

KEGG C04756

Formed in:
- 1-Alkenylglycerophosphoethanolamine + Acyl-CoA <=> CoA + Plasmenylethanolamine (rxn06686, EC 2.3.1.121)
- O2 + AH2 + 1-Alkyl-2-acylglycerophosphoethanolamine <=> 2 H2O + A + Plasmenylethanolamine (rxn06730, EC 1.14.99.19)
- Plasmenylethanolamine [inside] <=> Plasmenylethanolamine [outside] (rxn32537)
Consumed in:
- H2O + Plasmenylethanolamine <=> Carboxylic acid + 1-Alkenylglycerophosphoethanolamine (rxn07256, EC 3.1.1.4)
- H2O + Plasmenylethanolamine <=> H+ + Phosphoethanolamine + 1-Alkenyl-2-acylglycerol (rxn07258, EC 3.1.4.3)
- CMP + H+ + Plasmenylethanolamine <=> CDPethanolamine + 1-Alkenyl-2-acylglycerol (rxn07261, EC 2.7.8.1)
- H2O + Plasmenylethanolamine <=> H+ + Aminoethanol + 2-Acyl-1-(1-alkenyl)-sn-glycero-3-phosphate (rxn07262, EC 3.1.4.4)
- Choline + Plasmenylethanolamine <=> Aminoethanol + Plasmenylcholine (rxn07263, EC 2.6.-.-)